Relations of Homo sapiens LYN in PhosphoSitePlus, through Pathway Commons

LYN changes the state of BCR [PMID 1374684, 1381348, 2466336, 2833705, 7543144, 7624799 and 160 more]; BTK [PMID 1374684, 1381348, 2466336, 2833705, 7518558, 7543144 and 185 more]; CBL [PMID 7537740, 8649859, 8995358, 9200440, 9525940, 9550384 and 21 more]; CDK4 [PMID 9325318, 10831586, 14597415, 16782892, 17254966, 17254967 and 11 more]; DAPP1 [PMID 1374684, 1381348, 2466336, 2833705, 7543144, 7624799 and 136 more]; FCGR2A [PMID 1372004, 1374684, 1381348, 2466336, 2833705, 7517665 and 139 more]; LAT2 [PMID 1374684, 1381348, 2466336, 2833705, 7543144, 7624799 and 130 more]; SYK [PMID 1374684, 1381348, 1874735, 2466336, 2833705, 7513017 and 211 more].
LYN controls phosphorylation of ABL1 [PMID 8441409, 11847100, 12522270, 12644574, 15592455, 16076903 and 59 more]; ACLY [PMID 15592455, 16464493, 16493040, 17016520, 17360941, 19369195 and 13 more]; AKAP8 [PMID 18698806, 21403953, 21447384, 22461510, 25770215, 25814448]; BCR [PMID 8112292, 8622703, 8955135, 9178913, 9407116, 9747873 and 31 more]; BTK [PMID 7518558, 8629002, 8630736, 8947047, 9188445, 9326643 and 51 more]; CASP8 [PMID 16619028, 18086677, 18089778, 18216014, 18974049, 19851329 and 4 more]; CBL [PMID 9550384, 10635327, 11448952, 11997497, 12496371, 12794130 and 12 more]; CD19 [PMID 7687428, 10201980, 10933394, 16497976, 21394647, 21552520 and 1 more]; CDK4 [PMID 18479465]; CDKN1B [PMID 9325318, 10831586, 14597415, 16195327, 16782892, 17254966 and 19 more]; CSF2RB [PMID 7896837, 10329850, 10672044, 11823534]; DAPP1 [PMID 10770799, 10880360, 11102801, 14688341, 15247305, 15494510 and 14 more]; FCGR2A [PMID 1372004, 7521687, 7535819, 8132624, 8258691, 8327512 and 14 more]; FCGR2B [PMID 8756631, 10704309]; FCGR2C [PMID 8756631, 16946300, 17360941, 18083107, 21403953]; GCSAM [PMID 17489982, 17823310, 20090780, 21394647, 21552520, 31362927]; GLO1 [PMID 34838714]; HCLS1 [PMID 7682714, 9104825, 9550384, 10066823, 15795233, 20562096 and 4 more]; IKBKB [PMID 12645577, 12707358, 20450893, 24386391, 26353931]; IKBKG [PMID 23131831]; IRF5 [PMID 27521268]; LASP1 [PMID 15138294, 16094384, 19718473, 20007894, 21403953, 21447384 and 5 more]; LAT2 [PMID 14722116, 15010370, 16497976, 16946300, 17993265, 20090780 and 6 more]; LY96 [PMID 21918188]; MCM7 [PMID 21552520, 23764002, 25884760].
LYN controls phosphorylation of NMT1 [PMID 11594778]; PEAK1 [PMID 18083107, 18180459, 19534553, 20068231, 20090780, 20190765 and 21 more]; PPP1R8 [PMID 11104670]; PTEN [PMID 11948419, 19345329, 22891331]; PTGS2 [PMID 24970799]; PTPN6 [PMID 7512963, 8114715, 10488096, 12468540, 14551136, 14699166 and 36 more]; RGS16 [PMID 11602604, 12588871]; RMDN3 [PMID 21513978, 22544307, 24501773, 31075141]; SLAMF1 [PMID 11806999, 15315965]; SLC4A1 [PMID 1998697, 2065070, 6681814, 10942405, 12070037, 15649129 and 9 more]; SLCO1B1 [PMID 19835603, 33664059]; SOCS1 [PMID 31101761]; SYK [PMID 7513017, 8657103, 9042338, 9050880, 9535867, 9820500 and 72 more]; TRIM28 [PMID 17360941, 20007894, 20562096, 20736484, 21394647, 21437283 and 7 more]; WAS [PMID 10068673, 12235133, 12769846, 15592455, 16472662, 16493040 and 28 more]; YY1 [PMID 21983960, 26198631, 29807053].
LYN has its phosphorylation controlled by AXL [PMID 9171348, 15489898, 15626731, 16946300, 17016520, 17360941 and 66 more]; CSNK1G1 [PMID 17192257, 18088087, 18669648, 18691976, 19369195, 19415658 and 38 more]; CSNK1G2 [PMID 17192257, 18088087, 18669648, 18691976, 19369195, 19415658 and 38 more]; CSNK1G3 [PMID 17192257, 18088087, 18669648, 18691976, 19369195, 19415658 and 38 more]; EGFR [PMID 18691976, 19369195, 21253578, 22115753, 22322096, 23312004 and 5 more]; MATK [PMID 9171348, 15592455, 15626731, 16464493, 16497976, 16946300 and 45 more].